7-cyano-7-deazaguanine biosynthesis in Exiguobacterium sp. (strain ATCC BAA-1283 / AT1b)

Class: Purine metabolism

Member: 7-cyano-7-deazaguanine synthase, gene queC (EAT1b_1993), UniProt C4L0V4, EC 6.3.4.20
  7-carboxy-7-carbaguanine + NH4(+) + 2 ATP => 7-cyano-7-carbaguanine + 2 AMP + 2 diphosphate + 2 H(+) [RHEA:27982]
  7-carboxy-7-carbaguanine + ATP + H(+) => 7-carboxyadenylyl-7-carbaguanine + diphosphate [RHEA:85175]
  7-carboxyadenylyl-7-carbaguanine + NH4(+) => 7-amido-7-carbaguanine + AMP + 2 H(+) [RHEA:85179]
  7-amido-7-carbaguanine + ATP => 7-iminomethyladenylyl-7-carbaguanine + diphosphate [RHEA:85183]
  7-iminomethyladenylyl-7-carbaguanine => 7-cyano-7-carbaguanine + AMP + H(+) [RHEA:85187]
  Cofactors: Zn(2+)
  Evidence for the pathway: by sequence model
